Macrophage activation by endogenous danger signals
Macrophage activation by endogenous danger signals. X Zhang, et al. J Pathol. ;214(2):161-178. PMC2724989, Figure 1

Viral ssRNA with 5′-triphosphate group and dsRNA are detected by the cytoplasmic pathogen recognition receptors, RIG-I and MDA5, respectively. Viral RNAs also activate 2′,5′-oligoadenylate synthetase (OAS) to synthesize 2′,5′-linked oligoadenylate (2–5A) from ATP. 2–5A activates RNase L to cleavage cellular RNAs to yield small self-RNA molecules, which are also recognized by RIG-I and/or MDA5. RIG-I and MDA5 contain N-terminal CARD and C-terminal RNA helicase motifs. In addition, RIG-I contains a repressor domain (RD). The RNA-mediated interaction induces conformational changes of RIG-1 and MDA5, which leads to the CARD–CARD interaction of RIG-I and MDA5 with their adaptor, CARD-containing MAVS (also known as VISA, Cardif and IPS-1) in the mitochondrial membrane. These events relay the signal through activation and translocation of NF-κB p65–p50 heterodimer and IRF3 as well as IRF7 into the nucleus to activate downstream genes that encode α- and β-interferon. The exact roles of TRAF2, TRAF6, FADD and RIP1 in this pathway are yet to be defined. Activation of RIG-I by the ubiquitin ligase TRIM25-mediated lysine-63-linked ubiquitination is not shown, neither is a MAVS-mediated MAP kinase cascade. Red arrows indicate phosphorylation

Possible Homo sapiens genes, matched automatically to the figure's text: RNASEL, FADD, TRAF3, TANK, TRAF2, TRAF6, TBK1
